2S,5S-Methionine sulfoximine
KEGG compound C03829
Also called: (R-(R*,S*))-S-(3-Amino-3-carboxypropyl)-S-methylsulphoximide

Properties:
* Formula: C5H12N2O3S
* Exact mass: 180.0569
* Mol weight: 180.23

Cross-references:
* CAS: 21752-31-8
* PubChem: 6572
* ChEBI: 28227 28490
* NIKKAJI: J225.433F
